Organism: Escherichia coli (strain 55989 / EAEC)

Member: Undecaprenyl phosphate-alpha-4-amino-4-deoxy-L-arabinose arabinosyl transferase, gene arnT (EC55989_2504), UniProt B7LAS2, EC 2.4.2.43
  4-amino-4-deoxy-alpha-L-arabinopyranosyl di-trans,octa-cis-undecaprenyl phosphate + lipid IVA = lipid IIA + di-trans,octa-cis-undecaprenyl phosphate.
  Location: Cell inner membrane; Multi-pass membrane protein
  Evidence for the pathway: by sequence model

Pathway: 4-amino-4-deoxy-beta-L-arabinose-lipid A biosynthesis (lipopolysaccharide metabolism) in Escherichia coli (strain 55989 / EAEC).
